beta-D-GlcNAc-(1->3)-beta-D-Gal-(1->4)-beta-D-Glc-(1<->1)-ceramide (cpd38226) in ModelSEED biochemistry

formula C24H40N2O18R2, charge 0; SMILES *C(=O)N[C@@H](CO[C@@H]1O[C@H](CO)[C@@H](O[C@@H]2O[C@H](CO)[C@H](O)[C@H](O[C@@H]3O[C@H](CO)[C@@H](O)[C@H](O)[C@H]3NC(C)=O)[C@H]2O)[C@H](O)[C@H]1O)[C@@H](*)O

Synonyms: beta-D-GlcNAc-(1->3)-beta-D-Gal-(1->4)-beta-D-Glc-(1<->1')-Cer

ChEBI 142587

Formed in:
- UDP-N-acetylglucosamine + beta-D-galactosyl-(1->4)-beta-D-glucosyl-(1<->1)-ceramide <=> UDP + H+ + beta-D-GlcNAc-(1->3)-beta-D-Gal-(1->4)-beta-D-Glc-(1<->1)-ceramide (rxn54981)
Consumed in:
- UDP-D-galactopyranose + beta-D-GlcNAc-(1->3)-beta-D-Gal-(1->4)-beta-D-Glc-(1<->1)-ceramide <=> UDP + H+ + a neolactoside nLc4Cer (rxn54980)